iSFV_1184: Oxidative Phosphorylation
Organism: Shigella flexneri 5 str. 8401
49 reactions and 84 genes.

1. Gamma-butyrobetainyl-CoA: carnitine CoA transferase (CRNBTCT), EC 2.8.3.21
   Gamma-butyrobetainyl-CoA + L-Carnitine <-> L-Carnitinyl-CoA + Gamma-butyrobetaine  (cytosol)
   Genes: caiB

2. Carnitine-CoA racemase (CRNCAR), EC 5.1.1
   L-Carnitinyl-CoA <-> D-carnitinyl-CoA  (cytosol)
   Genes: caiD

3. Crotonobetainyl-CoA: carnitine CoA transferase (CRNCBCT), EC 2.8.3.21
   L-Carnitine + Crotonobetainyl-CoA <-> L-Carnitinyl-CoA + Crotonobetaine  (cytosol)
   Genes: caiB

4. Carnityl-CoA dehydratse (CRNCDH), EC 4.2.1.149
   L-Carnitinyl-CoA <-> Crotonobetainyl-CoA + H2O  (cytosol)
   Genes: caiD

5. Crotonobetaine-CoA Ligase (CTBTCAL2)
   ATP + CoA + Crotonobetaine -> ADP + Crotonobetainyl-CoA + Phosphate  (cytosol)
   Genes: caiC

6. Carnitine-CoA Ligase (CRNCAL2)
   ATP + CoA + L-Carnitine -> ADP + L-Carnitinyl-CoA + Phosphate  (cytosol)
   Genes: caiC

7. D-Carnitine-CoA Ligase (CRNDCAL2)
   ATP + CoA + D-Carnitine -> ADP + D-carnitinyl-CoA + Phosphate  (cytosol)
   Genes: caiC

8. ATP synthase (four protons for one ATP) (periplasm) (ATPS4rpp), EC 3.6.3.14
   ADP [cytosol] + 4 H+ [periplasm] + Phosphate [cytosol] <-> ATP [cytosol] + H2O [cytosol] + 3 H+ [cytosol]
   Genes: ((atpF and atpE and atpB) and (atpC and atpD and atpG and atpA and atpH) and atpI) or ((atpF and atpE and atpB) and (atpC and atpD and atpG and atpA and atpH))

9. Cytochrome oxidase bd (ubiquinol-8: 2 protons) (periplasm) (CYTBDpp)
   2 H+ [cytosol] + 0.5 O2 [cytosol] + Ubiquinol-8 [cytosol] -> H2O [cytosol] + 2 H+ [periplasm] + Ubiquinone-8 [cytosol]
   Genes: appC and appB

10. Formate dehydrogenase (quinone-8) (periplasm) (FDH4pp)
   Formate [periplasm] + 2 H+ [cytosol] + Ubiquinone-8 [cytosol] -> CO2 [periplasm] + H+ [periplasm] + Ubiquinol-8 [cytosol]
   Genes: (fdoI and fdoH and fdnG) or (fdnG and fdnH and fdnI)

11. Glycerol-3-phosphate dehydrogenase (ubiquinone-8) (G3PD5)
   Glycerol 3-phosphate + Ubiquinone-8 -> Dihydroxyacetone phosphate + Ubiquinol-8  (cytosol)
   Genes: (glpA and glpB and glpC) or glpD

12. Glucose dehydrogenase (ubiquinone-8 as acceptor) (periplasm) (GLCDpp)
   D-Glucose [periplasm] + H2O [periplasm] + Ubiquinone-8 [cytosol] -> D-Gluconate [periplasm] + H+ [periplasm] + Ubiquinol-8 [cytosol]
   Genes: gcd

13. Hydrogenase (ubiquinone-8: 2 protons) (periplasm) (HYD1pp)
   Hydrogen [cytosol] + 2 H+ [cytosol] + Ubiquinone-8 [cytosol] -> 2 H+ [periplasm] + Ubiquinol-8 [cytosol]
   Genes: (hyaA and hyaB and hyaC) or (hybC and hybB and hybA and SFV_3050) or (hycG and hycF and hycE and hycD and hycC and hycB)

14. L-Lactate dehydrogenase (ubiquinone) (L_LACD2), EC 1.1.2.3
   L-Lactate + Ubiquinone-8 -> Pyruvate + Ubiquinol-8  (cytosol)
   Genes: lldD or (ykgE and ykgF and ykgG)

15. Pyruvate oxidase (POX)
   H2O + Pyruvate + Ubiquinone-8 -> Acetate + CO2 + Ubiquinol-8  (cytosol)
   Genes: poxB

16. D-lactate dehydrogenase (LDH_D2)
   D-Lactate + Ubiquinone-8 -> Pyruvate + Ubiquinol-8  (cytosol)
   Genes: dld

17. NADH dehydrogenase (ubiquinone-8 & 3 protons) (periplasm) (NADH16pp), EC 1.6.5.3
   4 H+ [cytosol] + NADH [cytosol] + Ubiquinone-8 [cytosol] -> 3 H+ [periplasm] + NAD+ [cytosol] + Ubiquinol-8 [cytosol]
   Genes: nuoN and nuoM and nuoL and nuoK and nuoJ and nuoI and nuoH and nuoG and nuoF and nuoE and nuoC and nuoB and nuoA

18. NADH dehydrogenase (ubiquinone-8 ) (NADH5)
   H+ + NADH + Ubiquinone-8 -> NAD+ + Ubiquinol-8  (cytosol)
   Genes: ndh

19. NADPH Quinone Reductase (Ubiquinone-8) (NADPHQR2)
   H+ + NADPH + Ubiquinone-8 -> NADP+ + Ubiquinol-8  (cytosol)
   Genes: mdaB

20. NAD transhydrogenase (NADTRHD), EC 1.6.1.3, 1.6.1.2, 1.6.1.1
   NAD+ + NADPH -> NADH + NADP+  (cytosol)
   Genes: udhA or (pntB and pntA)

21. Nitrate reductase (Ubiquinol-8) (periplasm) (NO3R1pp)
   2 H+ [cytosol] + Nitrate [cytosol] + Ubiquinol-8 [cytosol] -> H2O [cytosol] + 2 H+ [periplasm] + Nitrite [cytosol] + Ubiquinone-8 [cytosol]
   Genes: narG and narH and narJ and narI

22. Nitrite Reductase (NADH) (NTRIR2x), EC 1.7.1.4, 1.7.1.15
   5 H+ + 3 NADH + Nitrite -> 2 H2O + 3 NAD+ + Ammonium  (cytosol)
   Genes: nirB and nirD

23. Polyphosphate kinase (PPK2)
   ATP + Diphosphate <-> ADP + Inorganic triphosphate  (cytosol)
   Genes: ppk

24. Polyphosphate kinase (PPK)
   ATP + Phosphate <-> ADP + Diphosphate  (cytosol)
   Genes: ppk

25. Quinol monooxygenase (Ubiquinol-8) (QMO2)
   2 O2 + Ubiquinol-8 -> 2 H+ + 2 Superoxide anion + Ubiquinone-8  (cytosol)
   Genes: ygiN

26. Succinate dehydrogenase (irreversible) (SUCDi)
   Ubiquinone-8 + Succinate -> Fumarate + Ubiquinol-8  (cytosol)
   Genes: sdhC and sdhD and sdhA and sdhB

27. NAD(P) transhydrogenase (periplasm) (THD2pp), EC 1.6.1.1
   2 H+ [periplasm] + NADH [cytosol] + NADP+ [cytosol] -> 2 H+ [cytosol] + NAD+ [cytosol] + NADPH [cytosol]
   Genes: pntB and pntA

28. Thioredoxin reductase (NADPH) (TRDR), EC 1.8.1.9, 1.6.4.5
   H+ + NADPH + Oxidized thioredoxin -> NADP+ + Reduced thioredoxin  (cytosol)
   Genes: (trxA and trxB) or (trxB and trxC)

29. Cytochrome oxidase bd (menaquinol-8: 2 protons) (periplasm) (CYTBD2pp)
   2 H+ [cytosol] + Menaquinol 8 [cytosol] + 0.5 O2 [cytosol] -> H2O [cytosol] + 2 H+ [periplasm] + Menaquinone 8 [cytosol]
   Genes: appC and appB

30. Formate Dehydrogenase (menaquinone-8) (periplasm) (FDH5pp)
   Formate [periplasm] + 2 H+ [cytosol] + Menaquinone 8 [cytosol] -> CO2 [periplasm] + H+ [periplasm] + Menaquinol 8 [cytosol]
   Genes: (fdnG and fdnH and fdnI) or (fdoI and fdoH and fdnG)

31. Dimethyl sulfoxide reductase (Menaquinol 8) (DMSOR1)
   Dimethyl sulfoxide + Menaquinol 8 -> Dimethyl sulfide + H2O + Menaquinone 8  (cytosol)
   Genes: SFV_1557 and ynfF and SFV_1604 and SFV_1605

32. Glycerol-3-phosphate dehydrogenase (menaquinone-8) (G3PD6)
   Glycerol 3-phosphate + Menaquinone 8 -> Dihydroxyacetone phosphate + Menaquinol 8  (cytosol)
   Genes: glpA and glpB and glpC

33. Dimethyl sulfoxide reductase (Menaquinol 8) (periplasm) (DMSOR1pp)
   Dimethyl sulfoxide [periplasm] + Menaquinol 8 [cytosol] -> Dimethyl sulfide [periplasm] + H2O [periplasm] + Menaquinone 8 [cytosol]
   Genes: torZ and yecK

34. Hydrogenase (menaquinone8: 2 protons) (periplasm) (HYD2pp)
   Hydrogen [cytosol] + 2 H+ [cytosol] + Menaquinone 8 [cytosol] -> 2 H+ [periplasm] + Menaquinol 8 [cytosol]
   Genes: (hyaA and hyaB and hyaC) or (hybC and hybB and hybA and SFV_3050)

35. Nitrate reductase (Menaquinol-8) (periplasm) (NO3R2pp)
   2 H+ [cytosol] + Menaquinol 8 [cytosol] + Nitrate [cytosol] -> H2O [cytosol] + 2 H+ [periplasm] + Menaquinone 8 [cytosol] + Nitrite [cytosol]
   Genes: narG and narH and narJ and narI

36. L-Lactate dehydrogenase (menaquinone) (L_LACD3), EC 1.1.2.3
   L-Lactate + Menaquinone 8 -> Menaquinol 8 + Pyruvate  (cytosol)
   Genes: lldD or (ykgE and ykgF and ykgG)

37. Quinol monooxygenase (menaquinol 8) (QMO3)
   Menaquinol 8 + 2 O2 -> 2 H+ + Menaquinone 8 + 2 Superoxide anion  (cytosol)
   Genes: ygiN

38. NADH dehydrogenase (menaquinone-8 & 0 protons) (NADH10)
   H+ + Menaquinone 8 + NADH -> Menaquinol 8 + NAD+  (cytosol)
   Genes: ndh

39. Trimethylamine N-oxide reductase (menaquinol 8) (TMAOR1)
   H+ + Menaquinol 8 + Trimethylamine N-oxide -> H2O + Menaquinone 8 + Trimethylamine  (cytosol)
   Genes: SFV_1557 and ynfF and SFV_1604 and SFV_1605

40. NADH dehydrogenase (menaquinone-8 & 3 protons) (periplasm) (NADH17pp), EC 1.6.5.3
   4 H+ [cytosol] + Menaquinone 8 [cytosol] + NADH [cytosol] -> 3 H+ [periplasm] + Menaquinol 8 [cytosol] + NAD+ [cytosol]
   Genes: nuoN and nuoM and nuoL and nuoK and nuoJ and nuoI and nuoH and nuoG and nuoF and nuoE and nuoC and nuoB and nuoA

41. Trimethylamine N-oxide reductase (menaquinol 8) (periplasm) (TMAOR1pp)
   H+ [periplasm] + Menaquinol 8 [cytosol] + Trimethylamine N-oxide [periplasm] -> H2O [periplasm] + Menaquinone 8 [cytosol] + Trimethylamine [periplasm]
   Genes: (torC and torA) or (torZ and yecK)

42. NADPH Quinone Reductase (Menaquinone-8) (NADPHQR3)
   H+ + Menaquinone 8 + NADPH -> Menaquinol 8 + NADP+  (cytosol)
   Genes: mdaB

43. Dimethyl sulfoxide reductase (Demethylmenaquinol 8) (periplasm) (DMSOR2pp)
   2-Demethylmenaquinol 8 [cytosol] + Dimethyl sulfoxide [periplasm] -> 2-Demethylmenaquinone 8 [cytosol] + Dimethyl sulfide [periplasm] + H2O [periplasm]
   Genes: torZ and yecK

44. Glycerol-3-phosphate dehydrogenase (demethylmenaquinone-8) (G3PD7), EC 1.1.99.5
   2-Demethylmenaquinone 8 + Glycerol 3-phosphate -> 2-Demethylmenaquinol 8 + Dihydroxyacetone phosphate  (cytosol)
   Genes: glpA and glpB and glpC

45. Trimethylamine N-oxide reductase (demethylmenaquinol 8) (periplasm) (TMAOR2pp)
   2-Demethylmenaquinol 8 [cytosol] + H+ [periplasm] + Trimethylamine N-oxide [periplasm] -> 2-Demethylmenaquinone 8 [cytosol] + H2O [periplasm] + Trimethylamine [periplasm]
   Genes: (torC and torA) or (torZ and yecK)

46. Hydrogenase (Demethylmenaquinone-8: 2 protons) (periplasm) (HYD3pp), EC 1.18.99.1
   2-Demethylmenaquinone 8 [cytosol] + Hydrogen [cytosol] + 2 H+ [cytosol] -> 2-Demethylmenaquinol 8 [cytosol] + 2 H+ [periplasm]
   Genes: (hyaA and hyaB and hyaC) or (hybC and hybB and hybA and SFV_3050)

47. NADH dehydrogenase (demethylmenaquinone-8 & 3 protons) (periplasm) (NADH18pp), EC 1.6.5.3
   2-Demethylmenaquinone 8 [cytosol] + 4 H+ [cytosol] + NADH [cytosol] -> 2-Demethylmenaquinol 8 [cytosol] + 3 H+ [periplasm] + NAD+ [cytosol]
   Genes: nuoN and nuoM and nuoL and nuoK and nuoJ and nuoI and nuoH and nuoG and nuoF and nuoE and nuoC and nuoB and nuoA

48. NADH dehydrogenase (demethylmenaquinone-8 & 0 protons) (NADH9)
   2-Demethylmenaquinone 8 + H+ + NADH -> 2-Demethylmenaquinol 8 + NAD+  (cytosol)
   Genes: ndh

49. NADPH Quinone Reductase (2-Demethylmenaquinone-8) (NADPHQR4)
   2-Demethylmenaquinone 8 + H+ + NADPH -> 2-Demethylmenaquinol 8 + NADP+  (cytosol)
   Genes: mdaB

Genes: caiB, caiC, caiD, atpF, atpE, atpB, atpC, atpD, atpG, atpA, atpH, atpI, appC, appB, SFV_1557, ynfF, SFV_1604, SFV_1605, torZ, yecK, fdoI, fdoH, fdnG, fdnH, fdnI, glpA, glpB, glpC, glpD, gcd, hyaA, hyaB, hyaC, hybC, hybB, hybA, SFV_3050, hycG, hycF, hycE, hycD, hycC, hycB, lldD, ykgE, ykgF, ykgG, dld, nuoN, nuoM, nuoL, nuoK, nuoJ, nuoI, nuoH, nuoG, nuoF, nuoE, nuoC, nuoB, nuoA, ndh, mdaB, udhA, pntB, pntA, narG, narH, narJ, narI, nirB, nirD, ppk, poxB, ygiN, sdhC, sdhD, sdhA, sdhB, torC, torA, trxA, trxB, trxC